MNXR166075: fusarinine-C ornithinesterase

Reaction: an alcohol + an N(5)-acyl-L-ornithine = an N(5)-acyl-L-ornithine ester + H2O
Not balanced or not checked.
Compounds:
- an alcohol (named as in the source reaction)
- an N(5)-acyl-L-ornithine (MNXM96371; chebi:58111), C6H11N2O3*, charge 0, SMILES [*]C(=O)NCCC[C@H]([NH3+])C(=O)[O-]
- an N(5)-acyl-L-ornithine ester (MNXM7581; chebi:83412), C6H11N2O3*2, charge 1, SMILES [*]OC(=O)[C@@H]([NH3+])CCCNC([*])=O
- H2O (WATER; mnx:WATER), H2O, charge 0, SMILES [H]O[H]
EC numbers: 3.1.1.48 (fusarinine-C ornithinesterase)

The same reaction in each source database:
- Rhea 20165: an N(5)-acyl-L-ornithine ester + H2O = an N(5)-acyl-L-ornithine + an alcohol + H(+)
